SBML model, repository KevinJChen/cellcollective: TOL Regulatory Network

Publication: PMID 23171249

The TOL system encoded by plasmid pWW0 of Pseudomonas putida mt-2 is able to sense a large number of both exogenous and endogenous signals as inputs for the genetic and metabolic circuit that determines the biodegradation of m-xylene. However, whether the enormous combinatorial space of inputs is translated into an equally variable response landscape or is processed into very few outcomes remains unclear. To address this question, we set out to define the number of states that can be obtained by a network of a given set of genes under the control of a specified regulatory circuit that is exposed to all possible combinations of inputs. To this end, the TOL network and its regulatory wiring were formalized as a synchronous logic Boolean circuit that had 10 signals (i.e. pathway substrates, temperature, sugars, amino acids, metabolic regimes and global regulators) as possible inputs. The analysis of the attractors of the circuit using a satisfiability (SAT) algorithm revealed that only eight transcriptional states are reached in response to the 1024 possible combinations of stimuli. The experimental validation resulted in a refinement of the model through the addition of a previously unknown interaction that controls the meta catabolic pathway. The full induction of the two xyl operons occurred with only 1.6% of the input combinations, which suggests that the architecture of the network allows the expression of the xyl genes only under a very narrow range of conditions. These data not only explain much of the unusual layout of the TOL circuit but also strengthen the view of the regulatory circuits of environmental bacteria as digital decision-making devices.

Compartments: extracellular; cytosol

Species
- m-xyl: symbol S_6; in extracellular; fixed. m-xylene, aromatic compounds substrate of the TOL pathway PubChem ID: 7929
- Cold: symbol S_8; in extracellular; fixed. Cold shock represented by low temperatures [1].
- Glu: symbol S_9; in extracellular; fixed. Glucose, a six-carbon sugar PubChem ID: 79025
- 3MBz: symbol S_12; in extracellular; fixed. m-xylene is metabolized to 3MBz in the model TOL Regulatory Network [1].
- CAA: symbol S_13; in extracellular; fixed. Casamino acids, mix of amino acids and small peptides [1].
- HU: symbol S_18; in extracellular; fixed. Histone-like protein HU
- RpoD: symbol S_20; in extracellular; fixed. ?70, housekeeping RNAP subunit sigma factor
- CellDens: symbol S_22; in extracellular; fixed. Cell density, refers to exponential phase (if low), or stationary phase (if high) [1].
- Heat: symbol S_23; in extracellular; fixed. Heat shock represented by high temperatures of or stress triggered by a denaturing compound [1].
- RpoN: symbol S_24; in extracellular; fixed. ?54, nitrogen-related RNAP subunit sigma factor
- Meta2: symbol S_1; in cytosol; initial 0; levels 0-1. Catabolic operon [1].
- IHF: symbol S_2; in cytosol; initial 0; levels 0-1. There are two IHF genes in Pseudomonas putida [1]. Integration host factor subunit alpha [Pseudomonas putidaKT2440
- PtsN: symbol S_3; in cytosol; initial 0; levels 0-1. PTS transporter subunit IIA-like nitrogen-regulatory protein PtsN[Pseudomonas putida KT2440
- Upper: symbol S_4; in cytosol; initial 0; levels 0-1. Catabolic operon [1].
- Meta: symbol S_5; in cytosol; initial 0; levels 0-1. Represents a catabolic operon. m-Xylene enters the TCA cycle through the activity of multiple enzymes, here represented as meta [1].
- Crc: symbol S_7; in cytosol; initial 0; levels 0-1. Exodeoxyribonuclease III [Pseudomonas putida KT2440]
- XylS: symbol S_10; in cytosol; initial 0; levels 0-1. Transcriptional activator of xyl-meta pathway operon [Pseudomonas putida]
- PprA: symbol S_11; in cytosol; initial 0; levels 0-1. LytTR family two component transcriptional regulator [Pseudomonas putida KT2440]
- XylR: symbol S_14; in cytosol; initial 0; levels 0-1. Transcriptional regulator XylR [Pseudomonas putida
- ProX: symbol S_15; in cytosol; initial 0; levels 0-1. Glycine betaine transporter periplasmic subunit [Pseudomonas putida W619]
- XylSh: symbol S_16; in cytosol; initial 0; levels 0-1. Hyper-expressed form of XylS Transcriptional activator of xyl-meta pathway operon [Pseudomonas putida] Un
- TurA: symbol S_17; in cytosol; initial 0; levels 0-1. Transcriptional regulator TurA[Pseudomonas putida NBRC 14164]
- RpoH: symbol S_19; in cytosol; initial 0; levels 0-1. RNA polymerase factor sigma-32 [Pseudomonas putida KT2440]
- RpoS: symbol S_21; in cytosol; initial 0; levels 0-1. RNA polymerase sigma factorRpoS [Pseudomonas putida KT2440]

Logical rules
- Meta2: level 1 if S_12 = 1 and (S_20 = 1 or S_21 = 1 or S_19 = 1) and S_10 = 1 and not (S_15 = 1 or S_7 = 1) or S_16 = 1 and (S_20 = 1 or S_21 = 1 or S_19 = 1) and not (S_15 = 1 or S_7 = 1) or S_6 = 1 and S_4 = 1 and S_10 = 1 and (S_20 = 1 or S_21 = 1 or S_19 = 1) and not (S_15 = 1 or S_7 = 1); otherwise 0
   inputs: Upper (activates), RpoD (activates), m-xyl (activates), XylSh (activates), 3MBz (activates), RpoS (activates), Crc (inhibits), RpoH (activates), XylS (activates), ProX (inhibits)
   The logical regulation of Meta2 is defined as ((((((m-xyl ^ Upper) v 3MBz) ^ XylS) ^ XylSh) ^ (RpoD  v (RpoS ^ (RpoH)))) ^¬ (Crc v ProX)) [1].
- IHF: level 1 if S_22 = 1; otherwise 0
   inputs: CellDens (activates)
   IHF is activated by CellDens [1].
- PtsN: level 1 if S_9 = 1 and not (S_22 = 1); otherwise 0
   inputs: Glu (activates), CellDens (inhibits)
   PtsN is activated by Glu and inhibited by CellDens [1].
- Upper: level 1 if S_6 = 1 and S_24 = 1 and S_14 = 1 and S_2 = 1 and not (S_11 = 1 or S_17 = 1 or S_3 = 1 or S_7 = 1); otherwise 0
   inputs: TurA (inhibits), PtsN (inhibits), PprA (inhibits), m-xyl (activates), RpoN (activates), XylR (activates), IHF (activates), Crc (inhibits)
   The regulation of the Upper metabolic operon is controlled by: ((m-xyl ^ (XylR ^ (IHF ^ (RpoN)))) ^¬ (Crc V (PtsN V (TurA V (PprA))))) [1].
- Meta: level 1 if S_16 = 1 and (S_20 = 1 or S_21 = 1 or S_19 = 1) and not (S_7 = 1) or S_12 = 1 and (S_20 = 1 or S_21 = 1 or S_19 = 1) and S_10 = 1 and not (S_7 = 1) or S_6 = 1 and S_10 = 1 and S_4 = 1 and (S_20 = 1 or S_21 = 1 or S_19 = 1) and not (S_7 = 1); otherwise 0
   inputs: Upper (activates), RpoD (activates), m-xyl (activates), XylSh (activates), 3MBz (activates), RpoS (activates), Crc (inhibits), RpoH (activates), XylS (activates)
   The regulation of Meta is described as: ((((((m-xyl ^ Upper) V 3MBz) ^ XylS) V XylSh) ^ (RpoD V (RpoS V (RpoH)))) ^¬ Crc) [1].
- Crc: level 1 if S_13 = 1 and not (S_22 = 1); otherwise 0
   inputs: CAA (activates), CellDens (inhibits)
   Crc is activated by CAA and inactivated by CellDens. CellDens is dominant over the activity of CAA [1].
- XylS: level 1 if S_20 = 1; otherwise 0
   inputs: RpoD (activates)
   RpoD activates XylS [1].
- PprA: level 1 if S_8 = 1; otherwise 0
   inputs: Cold (activates)
   Cold activates PprA [1].
- XylR: level 1 if S_20 = 1 and not (S_7 = 1 or S_15 = 1); otherwise 0
   inputs: RpoD (activates), Crc (inhibits), ProX (inhibits)
   XylR is activated by RpoD, while IHF, Crc, and ProX deactivate XylR and are dominant over XylR [1].
- ProX: level 1 if S_9 = 1 and not (S_22 = 1); otherwise 0
   inputs: Glu (activates), CellDens (inhibits)
   ProX is activated by Glu and deactivated by CellDens [1].
- XylSh: level 1 if S_6 = 1 and S_18 = 1 and S_24 = 1 and S_14 = 1 and not (S_3 = 1 or S_7 = 1); otherwise 0
   inputs: HU (activates), PtsN (inhibits), m-xyl (activates), RpoN (activates), XylR (activates), Crc (inhibits)
   m-xyl, RpoN, HU, and XylR are all required to activate XylSh. Crc and PtsN each deactivate XylSh and are dominant over the activators [1].
- TurA: level 1 if S_8 = 1; otherwise 0
   inputs: Cold (activates)
   Cold induces the activity of TurA [1].
- RpoH: level 1 if S_23 = 1; otherwise 0
   inputs: Heat (activates)
   Heat activates RpoH [1].
- RpoS: level 1 if S_22 = 1; otherwise 0
   inputs: CellDens (activates)
   RpoS is activated by CellDens [1].